# Globoside NeuGcNeuGc-GalGb4Cer (d18:1(4E))

SwissLipids class SLM:000758257.
Synonyms: alpha-NeuGc-(2->8)-alpha-NeuGc-(2->3)-beta-D-Gal-(1->3)-beta-D-GalNAc-(1->3)-alpha-D-Gal-(1->4)-beta-D-Gal-(1->4)-beta-D-Glc-(1<->1')-ceramide(d18:1(4E))
Parent class: Globoside NeuGcNeuGc-GalGb4Cer
Formula: C73H121N4O46R
SMILES: [C@H]([C@@H](/C=C/CCCCCCCCCCCCC)O)(NC(=O)*)CO[C@@H]1O[C@@H]([C@@H](O[C@@H]2O[C@@H]([C@H](O[C@@H]3[C@@H]([C@@H](O[C@H]4[C@@H]([C@H]([C@@H](O)[C@H](O4)CO)O[C@@H]5O[C@@H]([C@H](O)[C@@H]([C@H]5O)O[C@]6(O[C@]([C@@H]([C@H](C6)O)NC(CO)=O)([C@@H]([C@H](O[C@]7(O[C@]([C@@H]([C@H](C7)O)NC(CO)=O)([C@@H]([C@@H](CO)O)O)[H])C(=O)[O-])CO)O)[H])C([O-])=O)CO)NC(C)=O)[C@H]([C@H](O3)CO)O)O)[C@@H]([C@H]2O)O)CO)[C@@H]([C@H]1O)O)CO
ChEBI: CHEBI:141175
Lipid structures in the class: 85